Zur regulon
Thermotoga petrophila RKU-1, RegPrecise 3

Biological process: Zinc homeostasis
Effector: Zinc ion, (Zn2+)
Regulator family: FUR
Regulator locus tag: Tpet_0802
Regulog: Zur - Thermotogales
Regulator type: Transcription factor
Regulation mode: repressor
Size: 6 genes in 1 operons
Method: comparative genomics reconstruction; positions are relative to the first gene's start codon

Regulated operons:
- zur-znuA-znuC-znuB-znuR-znuS. Site: TTGCAAATGCTTTGCATTTGCAG at -31 (score 7). Genes: zur (Tpet_0802): Zinc uptake transcriptional regulator, Fur family; znuA (Tpet_0801): Zinc uptake ABC transport system, zinc-binding protein; znuC (Tpet_0800): Zinc uptake ABC transport system, ATP-binding protein; znuB (Tpet_0799): Zinc uptake ABC transport system, permease protein; znuR (Tpet_0798): predicted zinc uptake two-component system response regulator, OmpR family; znuS (Tpet_0797): predicted zinc uptake two-component system histidine kinase.
